Organism: Chlamydia abortus (strain DSM 27085 / S26/3) (Chlamydophila abortus)

Member: tRNA (guanine-N(7)-)-methyltransferase, gene trmB (CAB743), UniProt Q5L5A2, EC 2.1.1.33
  guanosine(46) in tRNA + S-adenosyl-L-methionine = N(7)-methylguanosine(46) in tRNA + S-adenosyl-L-homocysteine [RHEA:42708]
  Evidence for the pathway: by sequence model

Pathway: N(7)-methylguanine-tRNA biosynthesis (trna modification) in Chlamydia abortus (strain DSM 27085 / S26/3) (Chlamydophila abortus).
